Mass spectrometry-based approaches to explore metabolism regulating ferroptosis
Mass spectrometry-based approaches to explore metabolism regulating ferroptosis. Chi Thi Ngoc Nguyen, et al. BMB Rep. 2022 Sep 30;55(9):413-416. PMC9537025, F1

Mass-spectrometry based analytical methods to study the role of metabolism in regulating ferroptosis. (A) The role of cysteine metabolism. Stable isotope-labeled serine and glutamine tracing approach are used to evaluate trans-sulfuration pathway and GCLC activity, respectively. The global metabolomics approach is used to analysis of γ-Glu-AAs. The cysteine and GSH is quantified after alkylating thiol group due to its high reactivity. (B) The role of radical-trapping antioxidant metabolism. CoQ10H2 and CoQ10 is quantified with an antioxidant to protect the auto-oxidation of CoQ10H2 during sample preparation and instrumental analysis. Also, the global metabolomics approaches are used to determine metabolic consequence of DHODH and GCH1 alteration, respectively. (C) The role of poly-unsaturated fatty acid metabolism. LC-MS/MS-based analysis including global lipidomics and targeted oxidized lipid analysis are applied to study role of poly-unsaturated lipid regulatory enzymes. RTA: radical-trapping antioxidant, (Cys)2: cystine, Cys: cysteine, Ser: serine, TSS: trans-sulfuration, Gln: Glutamine, GCLC: glutamate-cysteine ligase catalytic subunit, γ-Glu-Cys: γ-glutamyl-cysteine, GSH: glutathione, GSSG: oxidized glutathione, AAs: amino acids, γ-Glu-AAs: γ-glutamyl-amino acids, GPX4: glutathione peroxidase 4, PLOOH: phospholipid hydroperoxide, PLOH: phospholipid alcohol, PLOO･: phospholipid peroxyl radical, CoQ10: coenzyme Q10, CoQ10H2: dihydrocoenzyme Q10, FSP1: ferroptosis suppressor protein 1, DHODH: dihydroorotate dehydrogenase, BH4: tetrahydrobiopterin, BH2: dihydrobiopterin, GCH1: guanosine triphosphate cyclohydrolase 1, PUFA: poly-unsaturated fatty acid, PUFA-PLs: phospholipids containing polyunsaturated fatty acid, ASCL4: acyl-CoA synthetase long-chain family member 4, LPCAT3: lysophosphatidylcholine acyltransferase 3, LOX: lipoxygenase.

Automatic matches of the figure's words to Homo sapiens gene names (unchecked): GCLC, ACSL4, LPCAT3, GPX4, LOX, GCH1, DHODH
